OSCP1 (Homo sapiens): relations recorded in Comparative Toxicogenomics Database
This database curates links between chemicals and genes. Its gene-to-gene pairs are inferred by rule, often only because both genes are linked to the same chemical, so the cited papers may not show a direct effect.

OSCP1 has its expression controlled by NOG [PMID 27188386].
OSCP1 is affected by 4,4'-sulfonyldiphenol [PMID 31601247]; Arsenic [PMID 25304211]; Delta(9)-tetrahydrocannabinol [PMID 29691375]; N(alpha)-methyl-L-tryptophan [PMID 31054353]; acrylamide [PMID 32763439]; aflatoxin B1 [PMID 30157460]; atrazine [PMID 22378314]; benzo[a]pyrene [PMID 27901495]; benzo[e]pyrene [PMID 30157460]; bisphenol A [PMID 31601247]; butanal [PMID 26079696]; carbamazepine [PMID 25979313]; crocidolite asbestos [PMID 29523930]; cyclosporin A [PMID 27989131]; dorsomorphin [PMID 27188386]; ethyl methanesulfonate [PMID 23649840]; formaldehyde [PMID 23649840]; fulvestrant [PMID 31601247]; methapyrilene [PMID 30157460]; methyl methanesulfonate [PMID 23649840]; methylmercury chloride [PMID 28001369]; p-chloromercuribenzoic acid [PMID 26272509, 27188386]; pentanal [PMID 26079696]; sunitinib [PMID 31533062]; trichostatin A [PMID 24935251].
OSCP1 is affected by urethane [PMID 28818685]; valproic acid [PMID 23179753, 29154799].